Fatty acid elongation in the cytosol (FAS I system)

Organism: Neospora caninum Liverpool
Source: Library of Apicomplexan Metabolic Pathways (LAMP)

Enzymes:
- Fatty acid synthase I (mammlaian/fungal type); EC Number: 2.3.1.85; Gene id: NCLIV_001690
- Polyketide synthase; EC Number: 2.3.1.85; Gene id: NCLIV_020690
- Polyketide synthase; EC Number: 2.3.1.85; Gene id: NCLIV_050890
- Carbonic anhydrase; EC Number: 4.2.1.1; Gene id: NCLIV_006180
- Carbonic anhydrase; EC Number: 4.2.1.1; Gene id: NCLIV_026960
- Cytosolic acetyl-CoA carboxylase (ACCase2); EC Number: 6.3.4.14; 6.4.1.2; Gene id: NCLIV_061720
- Acyl-carrier protein; EC Number: none; Gene id: NCLIV_036350

The de novo biosynthesis of fatty acids takes place through the cytosolic FAS I system in mammals and fungi. In FAS I system, a single multifunctional enzyme carries out the functions of beta-ketoacyl-ACP synthase, 3-oxoacyl-ACP reductase, 3-hydroxyacyl-ACP dehydratase, Enoyl-ACP reductase and ACP-acyl transferase. This systems is also present in apicomplexans such as Toxoplasma, Neospora and Cryptosporidium species and it is evident from the possessions of genes for larger multifunctional fatty acid synthase I and polyketide synthases in the gene models. The phylogenetic analysis has showed that Cryptosporidium parvum fatty acid synthase is evolutionarily related to the C. parvum polyketide synthase and also phylogenetically closer to bacterial polyketide synthases than to eukaryotic fatty acid synthase s[1]. This suggests that FAS I can be a possible drug target. In contrast to seven enzymatic domains of mamalian enzyme, C. parvum enzyme contains 21 domains arranged in starter unit containing fatty acid ligase and an acyl-carrier protein, three elongation modules each containing five enzymatic domains performing above mentioned functions and an acyl carrier protein domain and the termination domain [2]. Although there were no experimental studies made with T. gondii and N. caninum FASI, the cloning, expression and substrate inhibition studies of recombinant loading unit of C. parvum FASI by Zhu et al has showed that the potential substrates are fatty acids of C12-C24 chain length with higher preference for C16 suggesting the role for Apicomplexan FAS I in elongation rather than de novo biosynthesis [3]. On the basis of the presence of three functional elongation modules and the preference for C16 as substrate, it has been suggested that this enzyme catalyses three cycles of elongation adding 6 carbon chain length and produces C22 fatty acids [4]. Although it is not feasible to identify the products of even larger polyketide synthase of C. parvum, it has been identified that these also prefer long-chain fatty acids with increased affinity for C16 palmitoic acid [5].

Sources and fates of metabolites:
- substrate Fatty acid (upto C16), from Fatty acid biosynthesis in the apicoplast, Host
- product Fatty acid (upto C22)
- substrate Fatty acid elongation in the ER, Fatty acid recycling and degradation, Phosphatidylethanolamine and phosphatidylserine metabolism
- substrate Acetyl-CoA
- substrate Tricarboxylic acid (TCA) cycle, Fatty acid recycling and degradation, Leucine, isoleucine and valine metabolism, Pyruvate metabolism
- substrate ACP, from Pantothenate and CoA biosynthesis
